Pathway figure: IFN-I induction and viral counteracting actions
Paper: Viral pathogen-induced mechanisms to antagonize mammalian interferon (IFN) signaling pathway. José M. Rojas, et al. Cell Mol Life Sci. 2020 Oct 21 :1-22. PMC7576986, F1
Possible Homo sapiens genes, matched automatically to the figure's text: TRAF6, TBK1, IRF3, IRF7, TLR8, TLR7, TLR3, TLR4, TLR9

Caption: IFN-I induction and viral counteracting actions. Viral motifs (e.g. dsRNA), are recognized by PPRs. This leads to the activation of adaptor proteins such as NFκB, TBK-1, IKKε and AP-1. TBK-1 and IKKε phosphorylate IRF3, which translocate to the nucleus and induce IFN-I expression. In a second IFN signaling wave, IRF7 is phosphorylated and translocated to the nucleus, creating an amplification loop of IFN-I induction. Several viruses have developed mechanisms to block several steps of this IFN induction cascade, indicated in red blades in the figure
